Reactions with no subsystem in Lactiplantibacillus plantarum (part 3 of 3)
Subsystem of Goffin2010_L_plantarum_Metabolism (BioModels MODEL1011090000), a genome-scale metabolic model of Lactiplantibacillus plantarum. It holds 404 reactions and 505 genes.

254. L ribulose phosphate 4 epimerase, EC 5.1.3.4
   L Ribulose 5 phosphate ⇌ D Xylulose 5 phosphate  (cytosol)
   Genes: lp_3555

255. ribulose 5 phosphate 3 epimerase, EC 5.1.3.1
   D Ribulose 5 phosphate ⇌ D Xylulose 5 phosphate  (cytosol)
   Genes: lp_1621

256. ATP maintenance requirment, EC 3.6.1.15, 3.6.1.3, 3.6.1.5
   ATP + H2O → ADP + H + Phosphate  (cytosol)

257. ATP synthase three protons for one ATP, EC 3.6.3.14
   ADP [cytosol] + Phosphate [cytosol] + 3 H [extra_organism] ⇌ ATP [cytosol] + 2 H [cytosol] + H2O [cytosol]
   Genes: lp_2363 and lp_2364 and lp_2365 and lp_2366 and lp_2367 and lp_2368 and lp_2369 and lp_2370

258. catalase, EC 1.11.1.6
   2 Hydrogen peroxide → 2 H2O + O2  (cytosol)
   Genes: lp_3578 Closed in the default model.

259. 4 cytidine 5 diphospho 2 C methyl D erythritol kinase, EC 2.7.1.148
   4 cytidine 5 diphospho 2 C methyl D erythritol + ATP → 2 phospho 4 cytidine 5 diphospho 2 C methyl D erythritol + ADP + H  (cytosol)
   Genes: lp_0460

260. 4 carboxymuconolactone decarboxylase, EC 4.1.1.44
   2 Carboxy 2 5 dihydro 5 oxofuran 2 acetate → 5 Oxo 4 5 dihydrofuran 2 acetate + CO2 + H  (cytosol)
   Genes: lp_2852

261. p coumaric acid decarboxylase
   4 Coumarate + H → 4 vinyl p coumaric acid + CO2  (cytosol)
   Genes: lp_3665

262. Cytosine deaminase, EC 3.5.4.1
   Cytosine + H + H2O → Ammonium + Uracil  (cytosol)
   Genes: lp_0696

263. pseudouridylate synthase, EC 4.2.1.70
   alpha D Ribose 5 phosphate + Uracil → H2O + Pseudouridine 5 phosphate  (cytosol)
   Genes: lp_1781 or lp_2653 or lp_1076 or lp_1888 or lp_0963 or lp_1319 or lp_2032 or lp_2221

264. yUMP synthetase, EC 4.2.1.70
   alpha D Ribose 5 phosphate + Uracil ⇌ H2O + Pseudouridine 5 phosphate  (cytosol)
   Genes: lp_1781 or lp_2653 or lp_1076 or lp_1888 or lp_0963 or lp_1319 or lp_2032 or lp_2221

265. uracil phosphoribosyltransferase, EC 2.4.2.9
   5 Phospho alpha D ribose 1 diphosphate + Uracil → Diphosphate + UMP  (cytosol)
   Genes: lp_2374

266. CTP synthase NH3, EC 6.3.4.2
   ATP + Ammonium + UTP → ADP + CTP + 2 H + Phosphate  (cytosol)
   Genes: lp_0481

267. cytidine kinase ATP, EC 2.7.1.213, 2.7.1.48
   ATP + Cytidine → ADP + CMP + H  (cytosol)
   Genes: lp_1562

268. cytidine kinase GTP, EC 2.7.1.213, 2.7.1.48
   Cytidine + GTP → CMP + GDP + H  (cytosol)
   Genes: lp_1562

269. cytidine kinase ITP
   Cytidine + ITP → CMP + H + IDP  (cytosol)
   Genes: lp_1562

270. cytidylate kinase dCMP, EC 2.7.4.14
   ATP + dCMP ⇌ ADP + dCDP  (cytosol)
   Genes: lp_1883

271. deoxyadenosine kinase, EC 2.7.1.76
   ATP + Deoxyadenosine → ADP + dAMP + H  (cytosol)
   Genes: lp_1329 or lp_1011

272. 2 dehydro 3 deoxygluconokinase, EC 2.7.1.45
   2 Dehydro 3 deoxy D gluconate + ATP → 2 Dehydro 3 deoxy D gluconate 6 phosphate + ADP + H  (cytosol)
   Genes: lp_0253

273. deoxyguanosine kinase, EC 2.7.1.113
   ATP + Deoxyguanosine → ADP + dGMP + H  (cytosol)
   Genes: lp_1011 or lp_1329

274. dihydoorotic acid dehydrogenase NAD, EC 1.3.1.14
   S Dihydroorotate + NAD+ ⇌ H + Nicotinamide adenine dinucleotide reduced + Orotate  (cytosol)
   Genes: lp_2699

275. orotate phosphoribosyltransferase, EC 2.4.2.10
   Orotidine 5 phosphate + Diphosphate ⇌ Orotate + 5 Phospho alpha D ribose 1 diphosphate  (cytosol)
   Genes: lp_2697

276. adenine phosphoribosyltransferase, EC 2.4.2.7
   Adenine + 5 Phospho alpha D ribose 1 diphosphate → AMP + Diphosphate  (cytosol)
   Genes: lp_2086

277. ATP phosphoribosyltransferase, EC 2.4.2.17
   ATP + 5 Phospho alpha D ribose 1 diphosphate → Diphosphate + 1 5 Phosphoribosyl ATP  (cytosol)
   Genes: lp_2560

278. phosphoribosyl ATP pyrophosphatase, EC 3.6.1.31
   H2O + 1 5 Phosphoribosyl ATP → H + Diphosphate + 1 5 Phosphoribosyl AMP  (cytosol)
   Genes: lp_2552

279. phosphoribosyl AMP cyclohydrolase, EC 3.5.4.19
   H + H2O + 1 5 Phosphoribosyl AMP → 1 5 Phosphoribosyl 5 5 phosphoribosylamino methylideneaminoimidazole 4 carboxamide  (cytosol)
   Genes: lp_2553

280. 1 5 phosphoribosyl 5 5 phosphoribosylamino methylideneamino imidazole 4 carboxamide isomerase, EC 5.3.1.16
   1 5 Phosphoribosyl 5 5 phosphoribosylamino methylideneaminoimidazole 4 carboxamide ⇌ 5 5 phospho 1 deoxyribulos 1 ylamino methylideneamino 1 5 phosphoribosyl imidazole 4 carboxamide  (cytosol)
   Genes: lp_2556

281. guanine phosphoribosyltransferase, EC 2.4.2.22, 2.4.2.7, 2.4.2.8
   Guanine + 5 Phospho alpha D ribose 1 diphosphate → GMP + Diphosphate  (cytosol)
   Genes: lp_0546

282. NAPRTase, EC 2.4.2.11
   H + Nicotinate + 5 Phospho alpha D ribose 1 diphosphate → Nicotinate D ribonucleotide + Diphosphate  (cytosol)
   Genes: lp_2771 or lp_0565

283. nicotinate nucleotide adenylyltransferase, EC 2.7.7.18
   ATP + H + Nicotinate D ribonucleotide → Deamino NAD + Diphosphate  (cytosol)
   Genes: lp_1530

284. phosphoribosylpyrophosphate synthetase, EC 2.7.6.1
   ATP + alpha D Ribose 5 phosphate ⇌ AMP + H + 5 Phospho alpha D ribose 1 diphosphate  (cytosol)
   Genes: lp_0471 or lp_2166

285. xanthine phosphoribosyltransferase, EC 2.4.2.22
   5 Phospho alpha D ribose 1 diphosphate + Xanthine → Diphosphate + Xanthosine 5 phosphate  (cytosol)
   Genes: lp_1139

286. deoxyinosine kinase
   ATP + Deoxyinosine → ADP + dIMP  (cytosol)
   Genes: lp_1011 or lp_1329

287. dephospho CoA kinase, EC 2.7.1.24
   ATP + Dephospho CoA → ADP + CoA + H  (cytosol)
   Genes: lp_1510

288. Deoxyribokinase, EC 2.7.1.15
   ATP + Deoxyribose → 2 Deoxy D ribose 5 phosphate + ADP + H  (cytosol)
   Genes: lp_0500 or lp_2251 or lp_3660

289. fructose 1 phosphate kinase, EC 2.7.1.56
   ATP + D Fructose 1 phosphate → ADP + D Fructose 1 6 bisphosphate + H  (cytosol)
   Genes: lp_2096

290. beta fructofuranosidase, EC 3.2.1.26
   H2O + Sucrose 6 phosphate → D Fructose + D Glucose 6 phosphate  (cytosol)
   Genes: lp_0187

291. fructokinase, EC 2.7.1.4
   ATP + D Fructose → ADP + D Fructose 6 phosphate + H  (cytosol)
   Genes: lp_0184 or lp_3637

292. glucose 6 phosphate dehydrogenase, EC 1.1.1.49
   D Glucose 6 phosphate + NADP+ ⇌ 6 phospho D glucono 1 5 lactone + H + Nicotinamide adenine dinucleotide phosphate reduced  (cytosol)
   Genes: lp_2681

293. 6 phosphogluconolactonase, EC 3.1.1.31
   6 phospho D glucono 1 5 lactone + H2O → 6 Phospho D gluconate + H  (cytosol)
   Genes: lp_2219

294. phosphogluconate dehydrogenase, EC 1.1.1.44
   6 Phospho D gluconate + NADP+ → CO2 + Nicotinamide adenine dinucleotide phosphate reduced + D Ribulose 5 phosphate  (cytosol)
   Genes: lp_1541 or lp_1251

295. 3 4 Dihydroxy 2 butanone 4 phosphate, EC 4.1.99.12
   D Ribulose 5 phosphate → 3 4 dihydroxy 2 butanone 4 phosphate + Formate + H  (cytosol)
   Genes: lp_1437

296. ribitol 5 phosphate 2 dehydrogenase NADP, EC 1.1.1.137
   NADP+ + D Ribitol 5 phosphate ⇌ H + Nicotinamide adenine dinucleotide phosphate reduced + D Ribulose 5 phosphate  (cytosol)
   Genes: lp_1817

297. Glucose 6 phosphate isomerase, EC 5.3.1.9
   D Glucose 6 phosphate ⇌ beta D glucose 6 phosphate  (cytosol)
   Genes: lp_2502

298. b phosphoglucomutase, EC 5.4.2.6
   beta D glucose 6 phosphate ⇌ beta D Glucose 1 phosphate  (cytosol)
   Genes: lp_0027 or lp_0066

299. maltose phosphorylase, EC 2.4.1.8
   Maltose + Phosphate ⇌ beta D Glucose 1 phosphate + D Glucose  (cytosol)
   Genes: lp_0181 or lp_0028 or lp_1730 or lp_3530

300. hexokinase D glucoseATP, EC 2.7.1.2
   ATP + D Glucose → ADP + D Glucose 6 phosphate + H  (cytosol)
   Genes: lp_1573

301. phosphoglucomutase, EC 5.4.2.2
   D Glucose 1 phosphate ⇌ D Glucose 6 phosphate  (cytosol)
   Genes: lp_0764

302. flavin reductase, EC 1.5.1.30
   H + Nicotinamide adenine dinucleotide phosphate reduced + Riboflavin → NADP+ + Reduced riboflavin  (cytosol)
   Genes: lp_0829

303. formylmethionine deformylase, EC 3.5.1.31
   N Formyl L methionine + H2O → Formate + L Methionine  (cytosol)
   Genes: lp_2935 or lp_2155

304. methionine adenosyltransferase, EC 2.5.1.6
   ATP + H2O + L Methionine → S Adenosyl L methionine + Phosphate + Diphosphate  (cytosol)
   Genes: lp_1301

305. homocysteine S methyltransferase, EC 2.1.1.10
   S Adenosyl L methionine + L Homocysteine → S Adenosyl L homocysteine + H + L Methionine  (cytosol)
   Genes: lp_1298

306. 5 formyltetrahydrofolate cyclo ligase, EC 6.3.3.2
   5 Formyltetrahydrofolate + ATP → ADP + 5 10 Methenyltetrahydrofolate + Phosphate  (cytosol)
   Genes: lp_1570

307. glutamate 5 semialdehyde dehydrogenase, EC 1.2.1.41
   L Glutamate 5 phosphate + H + Nicotinamide adenine dinucleotide phosphate reduced → L Glutamate 5 semialdehyde + NADP+ + Phosphate  (cytosol)
   Genes: lp_0017

308. L glutamate 5 semialdehyde dehydratase spontaneous
   L Glutamate 5 semialdehyde ⇌ 1 Pyrroline 5 carboxylate + H + H2O  (cytosol)

309. pyrroline 5 carboxylate reductase, EC 1.5.1.2
   1 Pyrroline 5 carboxylate + 2 H + Nicotinamide adenine dinucleotide phosphate reduced ⇌ NADP+ + L Proline  (cytosol)
   Genes: lp_0561

310. a galactosidase melibiose, EC 3.2.1.22
   H2O + Melibiose → D Galactose + D Glucose  (cytosol)
   Genes: lp_3485

311. aldose 1 epimerase, EC 5.1.3.3
   D Galactose ⇌ alpha D galactose  (cytosol)
   Genes: lp_1731 or lp_3487 or lp_0826

312. galactokinase, EC 2.7.1.6
   alpha D galactose + ATP → ADP + alpha D Galactose 1 phosphate + H  (cytosol)
   Genes: lp_3482

313. galactose 1 phosphate uridylyltransferase, EC 2.7.7.10
   alpha D Galactose 1 phosphate + H + UTP ⇌ Diphosphate + UDPgalactose  (cytosol)
   Genes: lp_3480

314. beta galactosidase, EC 3.2.1.23
   H2O + Lactose → D Galactose + D Glucose  (cytosol)
   Genes: lp_3469

315. gluconokinase, EC 2.7.1.12
   ATP + D Gluconate → 6 Phospho D gluconate + ADP + H  (cytosol)
   Genes: lp_1250

316. Glycerophosphodiester phosphodiesterase sn Glycero 3 phosphocholine, EC 3.1.4.46
   sn Glycero 3 phosphocholine + H2O → Choline + sn Glycerol 3 phosphate + H  (cytosol)
   Genes: lp_2344 or lp_1328 or lp_2582 or lp_1578

317. Glycerophosphodiester phosphodiesterase Glycerophosphoethanolamine, EC 3.1.4.46
   sn Glycero 3 phosphoethanolamine + H2O → Ethanolamine + sn Glycerol 3 phosphate + H  (cytosol)
   Genes: lp_2344 or lp_1328 or lp_2582 or lp_1578

318. Glycerophosphodiester phosphodiesterase Glycerophosphoserine, EC 3.1.4.46
   Glycerophosphoserine + H2O → sn Glycerol 3 phosphate + H + L Serine  (cytosol)
   Genes: lp_2344 or lp_1328 or lp_2582 or lp_1578

319. Glycerophosphodiester phosphodiesterase Glycerophosphoglycerol, EC 3.1.4.46
   Glycerophosphoglycerol + H2O → Glycerol + sn Glycerol 3 phosphate + H  (cytosol)
   Genes: lp_2344 or lp_1328 or lp_2582 or lp_1578

320. Glycerophosphodiester phosphodiesterase Glycerophosphoinositol, EC 3.1.4.46
   sn Glycero 3 phospho 1 inositol + H2O → sn Glycerol 3 phosphate + H + myo Inositol  (cytosol)
   Genes: lp_2344 or lp_1328 or lp_2582 or lp_1578

321. inositol 2 dehydrogenase, EC 1.1.1.18
   myo Inositol + NAD+ → 2 Inosose + H + Nicotinamide adenine dinucleotide reduced  (cytosol)
   Genes: lp_3605 or lp_3608 or lp_3612 or lp_3606

322. GTP cyclohydrolase I, EC 3.5.4.16
   GTP + H2O → 2 Amino 4 hydroxy 6 erythro 1 2 3 trihydroxypropyl dihydropteridine triphosphate + Formate + H  (cytosol)
   Genes: lp_3297

323. Dihydroneopterin triphosphate pyrophosphatase, EC 3.6.1.67
   2 Amino 4 hydroxy 6 erythro 1 2 3 trihydroxypropyl dihydropteridine triphosphate + H2O → Dihydroneopterin monophosphate + Diphosphate  (cytosol)
   Genes: lp_3295

324. Dihydroneopterin monophosphate dephosphorylase, EC 3.6.1, 3.6.1.-
   Dihydroneopterin monophosphate + H2O → 2 Amino 4 hydroxy 6 D erythro 1 2 3 trihydroxypropyl 7 8 dihydropteridine + H + Phosphate  (cytosol)

325. dihydroneopterin aldolase, EC 4.1.2.25
   2 Amino 4 hydroxy 6 D erythro 1 2 3 trihydroxypropyl 7 8 dihydropteridine → 2 Amino 4 hydroxy 6 hydroxymethyl 7 8 dihydropteridine + Glycolaldehyde  (cytosol)
   Genes: lp_3299

326. 2 amino 4 hydroxy 6 hydroxymethyldihydropteridine diphosphokinase, EC 2.7.6.3
   2 Amino 4 hydroxy 6 hydroxymethyl 7 8 dihydropteridine + ATP → 2 Amino 4 hydroxy 6 hydroxymethyl 7 8 dihydropteridine diphosphate + AMP + H  (cytosol)
   Genes: lp_3298

327. GTP diphosphokinase, EC 2.7.6.5
   ATP + GTP → AMP + Guanosine 3 diphosphate 5 triphosphate + H  (cytosol)
   Genes: lp_0293 or lp_2223 or lp_1987

328. carbonate dehydratase HCO3 equilibration reaction, EC 4.2.1.1
   CO2 + H2O ⇌ H + Bicarbonate  (cytosol)
   Genes: lp_2736

329. 3 hydroxyisobutyrate dehydrogenase, EC 1.1.1.31
   3 Hydroxy 2 methylpropanoate + NAD+ → 2 Methyl 3 oxopropanoate + H + Nicotinamide adenine dinucleotide reduced  (cytosol)
   Genes: lp_2548

330. 4 hydroxyphenylacetate 3 monooxygenase, EC 1.14.13.3
   4 Hydroxyphenylacetate + H + Nicotinamide adenine dinucleotide reduced + O2 → 3 4 Dihydroxyphenylacetate + H2O + NAD+  (cytosol)
   Genes: lp_0070

331. homoserine dehydrogenase NADPH, EC 1.1.1.3
   L Homoserine + NADP+ ⇌ L Aspartate 4 semialdehyde + H + Nicotinamide adenine dinucleotide phosphate reduced  (cytosol)
   Genes: lp_0571 or lp_2535

332. homoserine kinase, EC 2.7.1.39
   ATP + L Homoserine → ADP + H + O Phospho L homoserine  (cytosol)
   Genes: lp_0572

333. isopentenyl diphosphate D isomerase, EC 5.3.3.2
   Isopentenyl diphosphate ⇌ Dimethylallyl diphosphate  (cytosol)
   Genes: lp_1732

334. D lactate oxidase, EC 1.13.12.4
   D Lactate + O2 → Hydrogen peroxide + Pyruvate  (cytosol)
   Genes: lp_0291

335. maltose transport in via proton symport
   H [extra_organism] + Maltose [extra_organism] → H [cytosol] + Maltose [cytosol]
   Genes: lp_1729

336. alpha glucosidase, EC 3.2.1.20
   H2O + Maltose → 2 D Glucose  (cytosol)
   Genes: lp_0174

337. myo inositol 1 phosphatase, EC 3.1.3.25
   H2O + 1D myo Inositol 1 phosphate → myo Inositol + Phosphate  (cytosol)
   Genes: lp_2147

338. NAD kinase, EC 2.7.1.23
   ATP + NAD+ → ADP + H + NADP+  (cytosol)
   Genes: lp_2222

339. NAD nucleosidase, EC 3.2.2.5
   H2O + NAD+ → ADPribose + H + Nicotinamide  (cytosol)

340. ADPribose diphosphatase, EC 3.6.1.13
   ADPribose + H2O → AMP + 2 H + alpha D Ribose 5 phosphate  (cytosol)
   Genes: lp_1790 or lp_2762 or lp_2183

341. nicotinamidase reversible, EC 3.5.1.19
   H2O + Nicotinamide ⇌ Nicotinate + Ammonium  (cytosol)
   Genes: lp_2612

342. ammonia transport via diffusion
   Ammonia [extra_organism] ⇌ Ammonia [cytosol]
   Genes: lp_0349

343. NADH oxidase H2O2 forming
   H + Nicotinamide adenine dinucleotide reduced + O2 → Hydrogen peroxide + NAD+  (cytosol)
   Genes: lp_0760 or lp_0766 or lp_1925 or lp_1941 or lp_3449 or lp_1350

344. NADH oxidase H2O forming
   2 H + 2 Nicotinamide adenine dinucleotide reduced + O2 → 2 H2O + 2 NAD+  (cytosol)
   Genes: lp_0760 or lp_0766 or lp_1925 or lp_1941 or lp_3449 or lp_1350

345. 2 nitropropane dioxygenase, EC 1.13.11.32
   2 2 Nitropropane + O2 → 2 Acetone + 2 H + 2 Nitrite  (cytosol)
   Genes: lp_0912

346. NADH peroxidase, EC 1.11.1.1
   H + Hydrogen peroxide + Nicotinamide adenine dinucleotide reduced → 2 H2O + NAD+  (cytosol)
   Genes: lp_2544 or lp_1445

347. nitrate reductase NADH, EC 1.7.1.1
   H + Nicotinamide adenine dinucleotide reduced + Nitrate → H2O + NAD+ + Nitrite  (cytosol)
   Genes: lp_1497 and lp_1498 and lp_1499 and lp_1500

348. nitrate reductase NADPH, EC 1.7.1.3
   H + Nicotinamide adenine dinucleotide phosphate reduced + Nitrate → H2O + NADP+ + Nitrite  (cytosol)
   Genes: lp_1497 and lp_1498 and lp_1499 and lp_1500

349. orotidine 5 phosphate decarboxylase, EC 4.1.1.23
   H + Orotidine 5 phosphate → CO2 + UMP  (cytosol)
   Genes: lp_2698

350. 3 5 cyclic nucleotide phosphodiesterase, EC 3.1.4.17
   cAMP + H2O → AMP + H  (cytosol)
   Genes: lp_3251

351. 3 5 cyclic nucleotide phosphodiesterase, EC 3.1.4.17
   3 5 Cyclic dAMP + H2O → dAMP + H  (cytosol)
   Genes: lp_3251

352. 3 5 cyclic nucleotide phosphodiesterase, EC 3.1.4.17
   3 5 Cyclic IMP + H2O → H + IMP  (cytosol)
   Genes: lp_3251

353. 3 5 cyclic nucleotide phosphodiesterase, EC 3.1.4.17
   3 5 Cyclic GMP + H2O → GMP + H  (cytosol)
   Genes: lp_3251

354. 3 5 cyclic nucleotide phosphodiesterase, EC 3.1.4.17
   3 5 Cyclic CMP + H2O → CMP + H  (cytosol)
   Genes: lp_3251

355. 6 phospho beta glucosidase, EC 3.2.1.86
   6 Phospho beta D glucosyl 1 4 D glucose + H2O → D Glucose 6 phosphate + D Glucose  (cytosol)
   Genes: lp_3011 or lp_0440 or lp_2777 or lp_2778

356. phosphomannomutase, EC 5.4.2.8
   D Mannose 1 phosphate ⇌ D Mannose 6 phosphate  (cytosol)
   Genes: lp_0764

357. purine nucleosidase adenosine, EC 3.2.2.1
   Adenosine + H2O → Adenine + D Ribose  (cytosol)
   Genes: lp_2591 or lp_2825 or lp_0363

358. adenine deaminase, EC 3.5.4.2
   Adenine + H + H2O → Hypoxanthine + Ammonium  (cytosol)
   Genes: lp_3334

359. purine nucleosidase guanosine, EC 3.2.2.1
   Guanosine + H2O → Guanine + D Ribose  (cytosol)
   Genes: lp_2591 or lp_2825 or lp_0363

360. purine nucleosidase xanthosine, EC 3.2.2.1
   H2O + Xanthosine → D Ribose + Xanthine  (cytosol)
   Genes: lp_2591 or lp_2825 or lp_0363

361. inorganic diphosphatase, EC 3.6.1.1
   H2O + Diphosphate → H + 2 Phosphate  (cytosol)
   Genes: lp_1837

362. 1 3 propanediol dehydrogenase, EC 1.1.1.202
   Propane 1 3 diol + NAD+ ⇌ 3 Hydroxypropanal + H + Nicotinamide adenine dinucleotide reduced  (cytosol)
   Genes: lp_3051

363. prephenate dehydrogenase, EC 1.3.1.12
   NAD+ + Prephenate → 3 4 Hydroxyphenyl pyruvate + CO2 + Nicotinamide adenine dinucleotide reduced  (cytosol)
   Genes: lp_2034

364. phosphoserine phosphatase L serine, EC 3.1.3.3
   H2O + O Phospho L serine → Phosphate + L Serine  (cytosol)

365. pyrimidine nucleosidase uridine, EC 3.2.2.8
   H2O + Uridine → D Ribose + Uracil  (cytosol)
   Genes: lp_3615

366. precursor Z synthase
   GTP → Precursor Z in molybdenum cofactor biosynthesis + Diphosphate  (cytosol)
   Genes: lp_1480 and lp_1492 and lp_1495

367. Raffinose galactohydrolase, EC 3.2.1.22
   H2O + Raffinose → D Galactose + Sucrose  (cytosol)
   Genes: lp_3485

368. alpha glucoside glucohydrolase, EC 3.2.1.48
   H2O + Sucrose → D Fructose + D Glucose  (cytosol)
   Genes: lp_3220

369. riboflavin kinase, EC 2.7.1.26
   ATP + Riboflavin → ADP + flavin mononucleotide + H  (cytosol)
   Genes: lp_0850 or lp_2031

370. FMN adenylyltransferase, EC 2.7.7.2
   ATP + flavin mononucleotide + H → FAD + Diphosphate  (cytosol)
   Genes: lp_2031 or lp_0850

371. L ribulokinase ribitol, EC 2.7.1.16
   ATP + Ribitol → ADP + H + D Ribitol 5 phosphate  (cytosol)
   Genes: lp_3556

372. S ribosylhomocysteine cleavage enzyme, EC 4.4.1.21
   S Ribosyl L homocysteine → 4 5 dihydroxy 2 3 pentanedione + L Homocysteine  (cytosol)

373. 4 5 dihydroxy 2 3 pentanedione cyclization spontaneous
   4 5 dihydroxy 2 3 pentanedione → H2O + 4 hydroxy 5 methyl 3 2H furanone  (cytosol)

374. methionine synthase, EC 2.1.1.13
   5 Methyltetrahydrofolate + L Homocysteine → H + L Methionine + 5 6 7 8 Tetrahydrofolate  (cytosol)
   Genes: lp_1374

375. 5 methyltetrahydropteroyltriglutamate homocysteine S methyltransferase, EC 2.1.1.14
   5 Methyltetrahydropteroyltri L glutamate + L Homocysteine → L Methionine + Tetrahydropteroyltri L glutamate  (cytosol)
   Genes: lp_1375

376. rhamnulokinase, EC 2.7.1.5
   ATP + L Rhamnulose → ADP + H + L Rhamnulose 1 phosphate  (cytosol)
   Genes: lp_3595

377. sulfate adenylyltransferase, EC 2.7.7.4
   ATP + H + Sulfate → Adenosine 5 phosphosulfate + Diphosphate  (cytosol)
   Genes: lp_1378

378. adenylyl sulfate kinase, EC 2.7.1.25
   Adenosine 5 phosphosulfate + ATP → ADP + H + 3 Phosphoadenylyl sulfate  (cytosol)
   Genes: lp_1379

379. sorbitol 6 phosphatase
   H2O + D Sorbitol 6 phosphate → Phosphate + D Sorbitol  (cytosol)

380. D sorbitol dehydrogenase, EC 1.1.1.14
   NAD+ + D Sorbitol → D Fructose + H + Nicotinamide adenine dinucleotide reduced  (cytosol)
   Genes: lp_3545

381. D sorbitol transport in via proton symport
   H [extra_organism] + D Sorbitol [extra_organism] ⇌ H [cytosol] + D Sorbitol [cytosol]

382. L iditol 2 dehydrogenase, EC 1.1.1.14
   L Iditol + NAD+ ⇌ H + Nicotinamide adenine dinucleotide reduced + L Sorbose  (cytosol)
   Genes: lp_3545

383. L sorbitol dehydrogenase L sorbose producing, EC 1.1.1.14
   NAD+ + L Sorbitol → H + Nicotinamide adenine dinucleotide reduced + L Sorbose  (cytosol)
   Genes: lp_3545

384. succinyl diaminopimelate desuccinylase, EC 3.5.1.18
   H2O + N Succinyl LL 2 6 diaminoheptanedioate → LL 2 6 Diaminoheptanedioate + Succinate  (cytosol)
   Genes: lp_2855 or lp_1923

385. D serine deaminase, EC 4.3.1.18
   D Serine → Ammonium + Pyruvate  (cytosol)
   Genes: lp_2776

386. thymidine kinase GTPThymidine, EC 2.7.1.21
   GTP + Thymidine → dTMP + GDP + H  (cytosol)
   Genes: lp_2379

387. trehalose 6 phosphate hydrolase, EC 3.2.1.93
   H2O + alpha alpha Trehalose 6 phosphate → D Glucose 6 phosphate + D Glucose  (cytosol)
   Genes: lp_0263

388. Undecaprenyl diphosphate synthase, EC 2.5.1, 2.5.1.31, 2.5.1.
   Farnesyl diphosphate + 8 Isopentenyl diphosphate → 8 Diphosphate + Undecaprenyl diphosphate  (cytosol)
   Genes: lp_1066 and lp_1134 and lp_2051

389. undecaprenol kinase, EC 2.7.1.66
   ATP + Undecaprenol → ADP + H + Undecaprenyl phosphate  (cytosol)
   Genes: lp_3407

390. uridylate kinase dUMP
   ATP + dUMP → ADP + dUDP  (cytosol)
   Genes: lp_2053

391. uridine kinase ATPUridine, EC 2.7.1.48
   ATP + Uridine → ADP + H + UMP  (cytosol)
   Genes: lp_1562

392. uridine kinase GTPUridine, EC 2.7.1.48
   GTP + Uridine → GDP + H + UMP  (cytosol)
   Genes: lp_1562

393. uridine kinase ITPUridine, EC 2.7.1.48
   ITP + Uridine → H + IDP + UMP  (cytosol)
   Genes: lp_1562

394. UTP glucose 1 phosphate uridylyltransferase, EC 2.7.7.9
   D Glucose 1 phosphate + H + UTP ⇌ Diphosphate + UDPglucose  (cytosol)
   Genes: lp_0757

395. Glucose ribitol teichoic acid ligase
   teichoic acid containing ribitol P + 25 UDPglucose → ribitol teichoic acid n25 with glucose substitutions + 25 H + 25 UDP  (cytosol)
   Genes: lp_1372 or lp_2747 or lp_2989

396. glycogen phosphorylase, EC 2.4.1.1
   glycogen + Phosphate → D Glucose 1 phosphate  (cytosol)
   Genes: lp_0025 and lp_0024

397. glucose 1 phosphate adenylyltransferase, EC 2.7.7.27
   ATP + D Glucose 1 phosphate + H → ADPglucose + Diphosphate  (cytosol)
   Genes: lp_0021 and lp_0022

398. glycogen synthase ADPGlc, EC 2.4.1.21
   ADPglucose → ADP + glycogen + H  (cytosol)
   Genes: lp_0023 and lp_0020

399. pyridoxal kinase Pyridoxal, EC 2.7.1.35
   ATP + Pyridoxal → ADP + 2 H + Pyridoxal 5 phosphate  (cytosol)
   Genes: lp_0863

400. Pyridoxal 5 phosphate phosphatase, EC 3.1.3.74
   H + H2O + Pyridoxal 5 phosphate → Phosphate + Pyridoxal  (cytosol)

401. ribonucleoside diphosphate reductase ADP, EC 1.17.4.1
   ADP + Reduced thioredoxin → dADP + H2O + Oxidized thioredoxin  (cytosol)
   Genes: lp_0692 and lp_0693

402. thioredoxin reductase NADPH, EC 1.8.1.9
   H + Nicotinamide adenine dinucleotide phosphate reduced + Oxidized thioredoxin → NADP+ + Reduced thioredoxin  (cytosol)
   Genes: lp_2585 or lp_0761

403. ribonucleoside diphosphate reductase GDP, EC 1.17.4.1
   GDP + Reduced thioredoxin → dGDP + H2O + Oxidized thioredoxin  (cytosol)
   Genes: lp_0692 and lp_0693

404. ribonucleoside diphosphate reductase UDP, EC 1.17.4.1
   Reduced thioredoxin + UDP → dUDP + H2O + Oxidized thioredoxin  (cytosol)
   Genes: lp_0692 and lp_0693